ModelSEED biochemistry: EC 1.6.2

20 reactions.

NADH:ferricytochrome-b5 oxidoreductase (rxn05772): NADH + H+ + 2 Ferricytochrome b5 <=> NAD + 2 Ferrocytochrome b5. EC 1.6.2.2; KEGG R00100; also called Cytochrome-b5 reductase; not balanced as written (CPDFORMERROR)
NADH-cytochrome b5 reductase (rxn19356): NADH + 2 FERRICYTOCHROME-B5 <=> NAD + H+ + 2 FERROCYTOCHROME-B5. EC 1.6.2.2; MetaCyc CYTOCHROME-B5-REDUCTASE-RXN; also called NADH 5alpha-reductase; NADH-cytochrome-b5 reductase; NADH-ferricytochrome b5 oxidoreductase; NADH:ferricytochrome-b5 oxidoreductase
RXN-11195.c (rxn21477): NADH + 2 Ferrihemoglobins <=> NAD + 2 Ferrohemoglobins. EC 1.6.2.2; MetaCyc RXN-11195; not balanced as written (MI:-:2/H:-1|CI:-1)
Cytochrome-b5 reductase (rxn33695): NADH + 2 Ferricytochrome b5 <=> NAD + H+ + 2 Ferrocytochrome b5. EC 1.6.2.2; KEGG R00100; also called NADH:ferricytochrome-b5 oxidoreductase; not balanced as written (CPDFORMERROR); obsolete duplicate of rxn05772, rxn33697
Cytochrome-b5 reductase (rxn33697): NADH + 2 Ferricytochrome b5 <=> NAD + H+ + 2 Ferrocytochrome b5. EC 1.6.2.2; KEGG R00100; also called NADH:ferricytochrome-b5 oxidoreductase; not balanced as written (CPDFORMERROR); obsolete duplicate of rxn05772, rxn33695
NADPH:ferricytochrome oxidoreductase (rxn00079): NADPH + 2 Ferricytochrome <=> NADP + H+ + 2 Ferrocytochrome. EC 1.6.2.4; KEGG R00106
NADPH:cytochrome-P-450 oxidoreductase (rxn06853): NADPH + Cytochrome P-450 oxidized form <=> NADP + Cytochrome P-450 reduced form. EC 1.6.2.4; KEGG R05102; not balanced as written (CPDFORMERROR)
NADPH:ferricytochrome-b5 oxidoreductase (rxn12180): NADPH + 2 Ferricytochrome b5 <=> NADP + 2 Ferrocytochrome b5. EC 1.6.2.4; KEGG R08539; not balanced as written (CPDFORMERROR)
cytochrome P-450 reductase (rxn12190): NADPH + H+ + Oxidized flavoprotein <=> NADP + Reduced flavoprotein. EC 1.6.2.4; KEGG R08551; not balanced as written (CPDFORMERROR)
NADPH-ferrihemoprotein reductase (rxn20266): NADPH + H+ + Oxidized-hemoproteins <=> NADP + Reduced-hemoproteins. EC 1.6.2.4; MetaCyc NADPH--FERRIHEMOPROTEIN-REDUCTASE-RXN; also called CPR; FAD-cytochrome c reductase; Ferrihemoprotein p450 reductase; NADP-cytochrome c reductase; not balanced as written (CPDFORMERROR)
NADPH-ferrihemoprotein reductase (rxn20267): NADPH + H+ + Oxidized-hemoproteins <=> NADP + Reduced-hemoproteins. EC 1.6.2.4; MetaCyc NADPH--FERRIHEMOPROTEIN-REDUCTASE-RXN; also called CPR; FAD-cytochrome c reductase; Ferrihemoprotein p450 reductase; NADP-cytochrome c reductase; not balanced as written (CPDFORMERROR); obsolete duplicate of rxn20266, rxn28023
Ferrihemoprotein p450 reductase (rxn28023): NADPH + H+ + Oxidized-hemoproteins <=> NADP + Reduced-hemoproteins. EC 1.6.2.4; MetaCyc NADPH--FERRIHEMOPROTEIN-REDUCTASE-RXN; also called CPR; FAD-cytochrome c reductase; NADP-cytochrome c reductase; NADP-cytochrome reductase; not balanced as written (CPDFORMERROR); obsolete duplicate of rxn20266, rxn20267
NADPH:ferricytochrome-b5 oxidoreductase (rxn32221): NADPH + 2 Ferricytochrome b5 <=> NADP + H+ + 2 Ferrocytochrome b5. EC 1.6.2.4; KEGG R08539; not balanced as written (CPDFORMERROR); obsolete duplicate of rxn12180
NADPH--ferrihemoprotein Reductase (rxn33885): NADPH + H+ + 2 Cytochrome c3+ <=> NADP + 2 Cytochrome c2+. EC 1.6.2.4
NADPH--ferrihemoprotein Reductase (rxn33893): NADPH + H+ + 2 Cytochrome c3+ <=> NADP + 2 Cytochrome c2+. EC 1.6.2.4; obsolete duplicate of rxn33885
NADPH:ferricytochrome-c2 oxidoreductase (rxn05774): NADPH + H+ + 2 Ferricytochrome c2 <=> NADP + 2 Ferrocytochrome c2. EC 1.6.2.5; KEGG R00108; not balanced as written (CPDFORMERROR)
cytochrome c2 reductase (reduced nicotinamide adinine dinucleotide phosphate, NADPH) (rxn20265): NADPH + 2 Oxidized-cytochromes-c2 <=> NADP + H+ + 2 Reduced-cytochromes-c2. EC 1.6.2.5; MetaCyc NADPH--CYTOCHROME-C2-REDUCTASE-RXN; also called NADPH-cytochrome-c2 reductase; NADPH:ferricytochrome-c2 oxidoreductase; cytochrome c2 reductase (reduced nicotinamide adenine dinucleotide phosphate)
NADH:ferrileghemoglobin oxidoreductase (rxn05773): NADH + 2 Ferrileghemoglobin => NAD + H+ + 2 Ferroleghemoglobin. EC 1.6.2.6; dG'0 -14.4 +/- 1.5 kcal/mol (dGPredictor); KEGG R00101; MetaCyc LEGHEMOGLOBIN-REDUCTASE-RXN; also called NAD(P)H:ferrileghemoglobin oxidoreductase; ferric leghemoglobin reductase; leghemoglobin reductase
NADPH:ferrileghemoglobin oxidoreductase (rxn05775): NADPH + 2 Ferrileghemoglobin => NADP + H+ + 2 Ferroleghemoglobin. EC 1.6.2.6; dG'0 -14.4 +/- 1.5 kcal/mol (dGPredictor); KEGG R00109; MetaCyc LEGHEMOGLOBIN-REDUCTASE-RXN; also called NAD(P)H:ferrileghemoglobin oxidoreductase; ferric leghemoglobin reductase; leghemoglobin reductase
ferric leghemoglobin reductase (rxn20028): 2 Ferrileghemoglobin + NADH-P-OR-NOP <=> H+ + 2 Ferroleghemoglobin + NAD-P-OR-NOP. EC 1.6.2.6; MetaCyc LEGHEMOGLOBIN-REDUCTASE-RXN; also called NAD(P)H:ferrileghemoglobin oxidoreductase; leghemoglobin reductase